A mathematical model

Compartments: EC; cell; PM

Species
- A: in cell; initial 2000

Reactions
1. r0: 2 A => (nothing)
   rate = (Kf * pow(A,2.0))
   with Kf = 756.743 s-1.uM-1
   in cell

Parameters
common_delta_A = 1 s-1

This is Fig1ABS_BC (Virtual Cell model, repository mjohn218/NIMBioS-Data).



cloned from 'CSHL 2012 Exercise 7' owned by user ion
cloned from 'CSH_2010_circadian_clock_ODEonly' owned by user les 
cloned from 'CSH_2010_circadian_clock' owned by user boris
Minimal model of circadian clock, Vilar et al., PNAS (2002)